# Common pathway of coagulation cascade, F10 activation
KEGG network element N01510, Homo sapiens
Type: Reference

[Definition]
F10 -- ((F9a+F8a),(F7a+F3)) -> F10a -> (F10a+F5a)

[Steps]
1) F10 is converted or moved to F10a (Coagulation factor Xa) by ((F9a+F8a),(F7a+F3)) ((Coagulation factor IXa+Coagulation factor VIIIa), (Coagulation factor VIIa+F3)).
2) F10a leads to (F10a+F5a) (Coagulation factor Xa+Coagulation factor Va).

[Metabolites]
Coagulation factor IXa (C03259)
Coagulation factor VIIIa (C04001)
Coagulation factor VIIa (C03378)
Coagulation factor Xa (C01065)
Coagulation factor Va (C03780)

[Genes]
F10; coagulation factor X (GeneID 2159)
F3; coagulation factor III, tissue factor (GeneID 2152)

[Network maps]
Coagulation cascade (nt06514)

[Pathways]
Complement and coagulation cascades (hsa04610)

[References]
Palta S et al. Overview of the coagulation system. Indian J Anaesth 58:515-23 (2014) doi:10.4103/0019-5049.144643
